Fzd8-Ror2-Wnt5a complex
Organism: Mus musculus
Source: CORUM 5.0

Subunits:
- Fzd8
- Ror2
- Wnt5a